MNXR137535: methoxylation-2-for-methoxy-meroacid-3

Reaction: cis-39-C58oyl-ACP + S-adenosyl-L-homocysteine = S-adenosyl-L-methionine + cis-39-C57oyl-ACP
Not balanced or not checked.

The same reaction in each source database:
- ModelSEED rxn13493 (methoxylation-2-for-methoxy-meroacid-3; MET2MMER3): S-Adenosyl-L-methionine + cis-39-C57oyl-ACP = S-Adenosyl-homocysteine + H+ + cis-39-C58oyl-ACP
